One subsystem of iETEC_1333, a genome-scale metabolic model of Escherichia coli ETEC H10407: 8 reactions and 4 genes.

reaction | equation | compartment | EC | gene rule | PMID
Galactosyltransferase I  LPS R1 core synthesis | R1 glucosyl glucosyl glucosyl inner core oligosaccharide lipid A + UDPgalactose -> R1 galactosyl glucosyl glucosyl glucosyl inner core oligosaccharide lipid A + H+ + UDP | cytosol | - | ETEC_3869 | -
Galactosyltransferase II  LPS R1 core synthesis | R1 galactosyl glucosyl glucosyl glucosyl inner core oligosaccharide lipid A + UDPgalactose -> Core oligosaccharide lipid A + H+ + UDP | cytosol | - | ETEC_3867 | -
Glucosyltransferase I LPS R1 core synthesis | R1 glucosyl inner core oligosaccharide lipid A with laurate + UDPglucose -> R1 glucosyl glucosyl inner core oligosaccharide lipid A with laurate + H+ + UDP | cytosol | - | ETEC_3866 | -
Galactosyltransferase I  LPS R1 core synthesis | R1 glucosyl glucosyl glucosyl inner core oligosaccharide lipid A with laurate + UDPgalactose -> R1 galactosyl glucosyl glucosyl glucosyl inner core oligosaccharide lipid A with laurate + H+ + UDP | cytosol | - | ETEC_3869 | -
Galactosyltransferase II  LPS R1 core synthesis | R1 galactosyl glucosyl glucosyl glucosyl inner core oligosaccharide lipid A with laurate + UDPgalactose -> Core oligosaccharide lipid A with laurate + H+ + UDP | cytosol | - | ETEC_3867 | -
LPS heptose kinase II  LPS core synthesis | ATP + Heptosyl phospho heptosyl heptosyl kdo2 lipidA with laurate -> ADP + H+ + R1 inner core oligosaccharide lipid A E coli with laurate | cytosol | - | ETEC_3868 | -
LPS heptose kinase II  LPS core synthesis | ATP + Heptosyl-phospho-heptosyl-heptosyl-kdo2-lipidA -> ADP + H+ + R1 inner core oligosaccharide lipid A E coli | cytosol | - | ETEC_3868 | -
Glucosyltransferase I LPS R1 core synthesis | R1 glucosyl inner core oligosaccharide lipid A + UDPglucose -> R1 glucosyl glucosyl inner core oligosaccharide lipid A + H+ + UDP | cytosol | - | ETEC_3866 | -

Subsystem: Lipopolysaccharide Biosynthesis,  Recycling